nudix hydrolase 14 (NUDT14, UniProt Q9SZ63)

Organism: Arabidopsis thaliana
Cofactors: Magnesium
EC: 3.6.1.21

Function
Nudix hydrolase 14 is an enzyme found in the chloroplast that catalyzes the hydrolysis of certain nucleoside diphosphate derivatives (e.g. ADP-glucose, ADP-mannose, ADP-ribose). It requires a magnesium or manganese ion as a cofactor.

Reactions catalysed
ADP-Mannose + Water => D-Mannose 1-phosphate + Adenosine monophosphate